Pathway figure: ChiBE overview
Paper: Integrating biological pathways and genomic profiles with ChiBE 2. Özgün Babur, et al. BMC Genomics. 2014;15(1):642. PMC4131037, F5
Text mining of the figure suggests these Homo sapiens genes: IFNG, SUMO1, STAT1, PIAS1, PTPN2

Caption: ChiBE overview. ChiBE views are organized in canvasses, each displaying one or more BioPAX pathways in a graphically rich, interactive manner. In this example, an Interferon Gamma Signaling pathway is displayed in process description notation.
